# CaM-KII group

Organism: Rattus norvegicus
Source: Phospho.ELM

Substrates and sites (9):
- Acaca (acetyl-CoA carboxylase alpha): S25 QHSRFIIGSVSEDNSEDEISN; PMID 1956339
- Ppp1r9b (protein phosphatase 1, regulatory subunit 9B): S100 GVRLSLPRASSLNENVDHSAL; S116 DHSALLKLGTSVSERVSRFDS; PMID 15228588
- Camk2a (calcium/calmodulin-dependent protein kinase II alpha): T286 TVASCMHRQETVDCLKKFNAR; PMID 2842767
- Gria1 (glutamate ionotropic receptor AMPA type subunit 1): S645 AAFLTVERMVSPIESAEDLAK; PMID 7877986
- Camk2b (calcium/calmodulin-dependent protein kinase II beta): T287 TVASMMHRQETVECLKKFNAR; PMID 1956339
- Th (tyrosine hydroxylase): S19 PQPKGFRRAVSEQDAKQAEAV; S40 TSPRFIGRRQSLIEDARKERE; PMID 1672315, 2874140
- Syn1 (synapsin I): S566 AGPPQATRQASISGPAPPKVS; S603 PGPAGPIRQASQAGPGPRTGP; PMID 3118371
- Oprm1 (opioid receptor, mu 1): S261 CYGLMILRLKSVRMLSGSKEK; S266 ILRLKSVRMLSGSKEKDRNLR; PMID 9326307
- Grin2b (glutamate ionotropic receptor NMDA type subunit 2B): S383 WERVGKWKDKSLQMKYYVWPR; S1303 KNRNKLRRQHSYDTFVDLQKE; PMID 8940188, 12147342
